MNXR201957: reaction in the MetaNetX namespace

Reaction: (E,E)-piperlonguminine + H(+) + CoA = 2-methylpropan-1-amine + (E,E)-piperoyl-CoA
Mass and charge balanced.

The same reaction in each source database:
- Rhea 73667: (E,E)-piperoyl-CoA + 2-methylpropan-1-amine = (E,E)-piperlonguminine + CoA + H(+)
